Pathway: colanic acid biosynthesis
Organism: Escherichia coli (strain K12)

Class: Exopolysaccharide biosynthesis

Member: GDP-L-fucose synthase, gene fcl (b2052), UniProt P32055, EC 1.1.1.271
  GDP-beta-L-fucose + NADP(+) = GDP-4-dehydro-alpha-D-rhamnose + NADPH + H(+) [RHEA:18885] PMID:10480878, PMID:11021971, PMID:9473059
  Regulation: Subject to product inhibition by NADP and GDP-fucose.
  Location: Cytoplasm
  Evidence for the pathway: experimental (PMID:9473059)
Member: GDP-mannose 4,6-dehydratase, gene gmd (b2053), UniProt P0AC88, EC 4.2.1.47
  GDP-alpha-D-mannose = GDP-4-dehydro-alpha-D-rhamnose + H2O [RHEA:23820] PMID:9257704
  Cofactors: NADP(+)
  Function: Catalyzes the conversion of GDP-D-mannose to GDP-4-dehydro-6-deoxy-D-mannose.
  Evidence for the pathway: experimental (PMID:9257704)
Member: UDP-glucose:undecaprenyl-phosphate glucose-1-phosphate transferase, gene wcaJ (b2047), UniProt P71241, EC 2.7.8.31
  di-trans,octa-cis-undecaprenyl phosphate + UDP-alpha-D-glucose = alpha-D-glucosyl di-trans,octa-cis-undecaprenyl diphosphate + UMP [RHEA:28126] PMID:22408159
  Location: Cell inner membrane; Multi-pass membrane protein
  Evidence for the pathway: experimental (PMID:22408159)
